Curated chemical-gene interactions, Comparative Toxicogenomics Database (part 2 of 2)
Organism: Mus musculus

- the compound inhibits the reaction [Dietary Fats results in increased expression of LMBRD1 mRNA] (PMID 19467301)
- the compound inhibits the reaction [Dietary Fats results in increased expression of LRIT2 mRNA] (PMID 19467301)
- the compound inhibits the reaction [Dietary Fats results in increased expression of MACO1 mRNA] (PMID 19467301)
- the compound inhibits the reaction [Dietary Fats results in increased expression of MAN2A1 mRNA] (PMID 19467301)
- the compound inhibits the reaction [Dietary Fats results in increased expression of MAOB mRNA] (PMID 19467301)
- the compound inhibits the reaction [Dietary Fats results in increased expression of MAP2K2 mRNA] (PMID 19467301)
- the compound inhibits the reaction [Dietary Fats results in increased expression of MAP2K6 mRNA] (PMID 19467301)
- the compound inhibits the reaction [Dietary Fats results in increased expression of MAPK14 mRNA] (PMID 19467301)
- the compound inhibits the reaction [Dietary Fats results in increased expression of MARCHF2 mRNA] (PMID 19467301)
- the compound inhibits the reaction [Dietary Fats results in increased expression of MARCHF5 mRNA] (PMID 19467301)
- the compound inhibits the reaction [Dietary Fats results in increased expression of MARVELD1 mRNA] (PMID 19467301)
- the compound inhibits the reaction [Dietary Fats results in increased expression of MASP1 mRNA] (PMID 19467301)
- the compound inhibits the reaction [Dietary Fats results in increased expression of MAT1A mRNA] (PMID 19467301)
- the compound inhibits the reaction [Dietary Fats results in increased expression of MBL2 mRNA] (PMID 19467301)
- the compound inhibits the reaction [Dietary Fats results in increased expression of MCM9 mRNA] (PMID 19467301)
- the compound inhibits the reaction [Dietary Fats results in increased expression of MFSD2 mRNA] (PMID 19467301)
- the compound inhibits the reaction [Dietary Fats results in increased expression of MIA2 mRNA] (PMID 19467301)
- the compound inhibits the reaction [Dietary Fats results in increased expression of MIA3 mRNA] (PMID 19467301)
- the compound inhibits the reaction [Dietary Fats results in increased expression of MMD mRNA] (PMID 19467301)
- the compound inhibits the reaction [Dietary Fats results in increased expression of MORC3 mRNA] (PMID 19467301)
- the compound inhibits the reaction [Dietary Fats results in increased expression of MPC1 mRNA] (PMID 19467301)
- the compound inhibits the reaction [Dietary Fats results in increased expression of MPC2 mRNA] (PMID 19467301)
- the compound inhibits the reaction [Dietary Fats results in increased expression of MPZL2 mRNA] (PMID 19467301)
- the compound inhibits the reaction [Dietary Fats results in increased expression of MRPL19 mRNA] (PMID 19467301)
- the compound inhibits the reaction [Dietary Fats results in increased expression of MRPL55 mRNA] (PMID 19467301)
- the compound inhibits the reaction [Dietary Fats results in increased expression of MSRB1 mRNA] (PMID 19467301)
- the compound inhibits the reaction [Dietary Fats results in increased expression of MUG3-PS mRNA] (PMID 19467301)
- the compound inhibits the reaction [Dietary Fats results in increased expression of N4BP2L1 mRNA] (PMID 19467301)
- the compound inhibits the reaction [Dietary Fats results in increased expression of NAMPT mRNA] (PMID 19467301)
- the compound inhibits the reaction [Dietary Fats results in increased expression of NANP mRNA] (PMID 19467301)
- the compound inhibits the reaction [Dietary Fats results in increased expression of NARF mRNA] (PMID 19467301)
- the compound inhibits the reaction [Dietary Fats results in increased expression of NAT8F2 mRNA] (PMID 19467301)
- the compound inhibits the reaction [Dietary Fats results in increased expression of NDFIP1 mRNA] (PMID 19467301)
- the compound inhibits the reaction [Dietary Fats results in increased expression of NDUFA7 mRNA] (PMID 19467301)
- [Resveratrol co-treated with the compound] results in increased expression of NFE2L2 mRNA (PMID 24231106)
- the compound inhibits the reaction [Dietary Fats results in increased expression of NFIX mRNA] (PMID 19467301)
- the compound inhibits the reaction [Dietary Fats results in increased expression of NGEF mRNA] (PMID 19467301)
- the compound inhibits the reaction [Dietary Fats results in increased expression of NHERF1 mRNA] (PMID 19467301)
- the compound inhibits the reaction [Dietary Fats results in increased expression of NHLRC2 mRNA] (PMID 19467301)
- the compound inhibits the reaction [Dietary Fats results in increased expression of NLN mRNA] (PMID 19467301)
- the compound inhibits the reaction [Dietary Fats results in increased expression of NMD3 mRNA] (PMID 19467301)
- the compound inhibits the reaction [Dietary Fats results in increased expression of NMRK1 mRNA] (PMID 19467301)
- the compound inhibits the reaction [Dietary Fats results in increased expression of NOX4 mRNA] (PMID 19467301)
- the compound inhibits the reaction [Dietary Fats results in increased expression of NPR2 mRNA] (PMID 19467301)
- [Resveratrol co-treated with the compound] results in increased expression of NQO1 mRNA (PMID 24231106)
- the compound inhibits the reaction [Dietary Fats results in increased expression of NR1D2 mRNA] (PMID 19467301)
- the compound inhibits the reaction [Dietary Fats results in increased expression of NR1H4 mRNA] (PMID 19467301)
- the compound inhibits the reaction [Dietary Fats results in increased expression of NR1I2 mRNA] (PMID 19467301)
- the compound inhibits the reaction [Dietary Fats results in increased expression of NREP mRNA] (PMID 19467301)
- the compound inhibits the reaction [Dietary Fats results in increased expression of NRG4 mRNA] (PMID 19467301)
- the compound inhibits the reaction [Dietary Fats results in increased expression of OSBPL1A mRNA] (PMID 19467301)
- the compound inhibits the reaction [Dietary Fats results in increased expression of OSBPL2 mRNA] (PMID 19467301)
- the compound inhibits the reaction [Dietary Fats results in increased expression of P2RY1 mRNA] (PMID 19467301)
- the compound inhibits the reaction [Dietary Fats results in increased expression of PA2G4 mRNA] (PMID 19467301)
- the compound inhibits the reaction [Dietary Fats results in increased expression of PAH mRNA] (PMID 19467301)
- the compound inhibits the reaction [Dietary Fats results in increased expression of PAQR7 mRNA] (PMID 19467301)
- the compound inhibits the reaction [Dietary Fats results in increased expression of PARP16 mRNA] (PMID 19467301)
- the compound inhibits the reaction [Dietary Fats results in increased expression of PCK1 mRNA] (PMID 19467301)
- the compound inhibits the reaction [Dietary Fats results in increased expression of PCSK4 mRNA] (PMID 19467301)
- the compound inhibits the reaction [Dietary Fats results in increased expression of PDE4DIP mRNA] (PMID 19467301)
- the compound inhibits the reaction [Dietary Fats results in increased expression of PDXK mRNA] (PMID 19467301)
- the compound inhibits the reaction [Dietary Fats results in increased expression of PER2 mRNA] (PMID 19467301)
- the compound inhibits the reaction [Dietary Fats results in increased expression of PER3 mRNA] (PMID 19467301)
- the compound inhibits the reaction [Dietary Fats results in increased expression of PEX11A mRNA] (PMID 19467301)
- the compound inhibits the reaction [Dietary Fats results in increased expression of PEX26 mRNA] (PMID 19467301)
- the compound inhibits the reaction [Dietary Fats results in increased expression of PEX6 mRNA] (PMID 19467301)
- the compound inhibits the reaction [Dietary Fats results in increased expression of PHF14 mRNA] (PMID 19467301)
- the compound inhibits the reaction [Dietary Fats results in increased expression of PHYH mRNA] (PMID 19467301)
- the compound inhibits the reaction [Dietary Fats results in increased expression of PIGR mRNA] (PMID 19467301)
- the compound inhibits the reaction [Dietary Fats results in increased expression of PIK3R1 mRNA] (PMID 19467301)
- the compound inhibits the reaction [Dietary Fats results in increased expression of PITPNC1 mRNA] (PMID 19467301)
- the compound inhibits the reaction [Dietary Fats results in increased expression of PMPCB mRNA] (PMID 19467301)
- the compound inhibits the reaction [Dietary Fats results in increased expression of PNPLA2 mRNA] (PMID 19467301)
- the compound inhibits the reaction [Dietary Fats results in increased expression of POC1A mRNA] (PMID 19467301)
- the compound inhibits the reaction [Dietary Fats results in increased expression of POLR2B mRNA] (PMID 19467301)
- the compound inhibits the reaction [Dietary Fats results in increased expression of POR mRNA] (PMID 19467301)
- the compound inhibits the reaction [Dietary Fats results in increased expression of PPARA mRNA] (PMID 19467301)
- the compound inhibits the reaction [Dietary Fats results in increased expression of PPP2R5E mRNA] (PMID 19467301)
- the compound inhibits the reaction [Dietary Fats results in increased expression of PRLR mRNA] (PMID 19467301)
- the compound inhibits the reaction [Dietary Fats results in increased expression of PRODH2 mRNA] (PMID 19467301)
- the compound inhibits the reaction [Dietary Fats results in increased expression of PRPF8 mRNA] (PMID 19467301)
- the compound inhibits the reaction [Dietary Fats results in increased expression of PSENEN mRNA] (PMID 19467301)
- the compound inhibits the reaction [Dietary Fats results in increased expression of PSME4 mRNA] (PMID 19467301)
- the compound inhibits the reaction [Dietary Fats results in increased expression of PTDSS1 mRNA] (PMID 19467301)
- the compound inhibits the reaction [Dietary Fats results in increased expression of PTDSS2 mRNA] (PMID 19467301)
- the compound inhibits the reaction [Dietary Fats results in increased expression of PTP4A1 mRNA] (PMID 19467301)
- the compound inhibits the reaction [Dietary Fats results in increased expression of QARS1 mRNA] (PMID 19467301)
- the compound inhibits the reaction [Dietary Fats results in increased expression of QKI mRNA] (PMID 19467301)
- the compound inhibits the reaction [Dietary Fats results in increased expression of QPCT mRNA] (PMID 19467301)
- the compound inhibits the reaction [Dietary Fats results in increased expression of RAB43 mRNA] (PMID 19467301)
- the compound inhibits the reaction [Dietary Fats results in increased expression of RABGAP1L mRNA] (PMID 19467301)
- the compound inhibits the reaction [Dietary Fats results in increased expression of RDH13 mRNA] (PMID 19467301)
- the compound inhibits the reaction [Dietary Fats results in increased expression of RDH9 mRNA] (PMID 19467301)
- the compound inhibits the reaction [Dietary Fats results in increased expression of RFK mRNA] (PMID 19467301)
- the compound inhibits the reaction [Dietary Fats results in increased expression of RGS16 mRNA] (PMID 19467301)
- the compound inhibits the reaction [Dietary Fats results in increased expression of RHBDL1 mRNA] (PMID 19467301)
- the compound inhibits the reaction [Dietary Fats results in increased expression of RHOBTB1 mRNA] (PMID 19467301)
- the compound inhibits the reaction [Dietary Fats results in increased expression of RIOK2 mRNA] (PMID 19467301)
- the compound inhibits the reaction [Dietary Fats results in increased expression of RNASE4 mRNA] (PMID 19467301)
- the compound inhibits the reaction [Dietary Fats results in increased expression of RTEL1 mRNA] (PMID 19467301)
- the compound inhibits the reaction [Dietary Fats results in increased expression of RXRA mRNA] (PMID 19467301)
- the compound inhibits the reaction [Dietary Fats results in increased expression of S1PR5 mRNA] (PMID 19467301)
- the compound inhibits the reaction [Dietary Fats results in increased expression of SARDH mRNA] (PMID 19467301)
- the compound inhibits the reaction [Dietary Fats results in increased expression of SBF2 mRNA] (PMID 19467301)
- the compound inhibits the reaction [Dietary Fats results in increased expression of SCAMP1 mRNA] (PMID 19467301)
- the compound inhibits the reaction [Dietary Fats results in increased expression of SCARB2 mRNA] (PMID 19467301)
- the compound inhibits the reaction [Dietary Fats results in increased expression of SDR16C6 mRNA] (PMID 19467301)
- the compound inhibits the reaction [Dietary Fats results in increased expression of SEC62 mRNA] (PMID 19467301)
- the compound inhibits the reaction [Dietary Fats results in increased expression of SERPINA3M mRNA] (PMID 19467301)
- the compound inhibits the reaction [Dietary Fats results in increased expression of SERPIND1 mRNA] (PMID 19467301)
- the compound inhibits the reaction [Dietary Fats results in increased expression of SERPING1 mRNA] (PMID 19467301)
- the compound inhibits the reaction [Dietary Fats results in increased expression of SETD4 mRNA] (PMID 19467301)
- the compound inhibits the reaction [Dietary Fats results in increased expression of SHB mRNA] (PMID 19467301)
- the compound inhibits the reaction [Dietary Fats results in increased expression of SLC12A6 mRNA] (PMID 19467301)
- the compound inhibits the reaction [Dietary Fats results in increased expression of SLC16A10 mRNA] (PMID 19467301)
- the compound inhibits the reaction [Dietary Fats results in increased expression of SLC16A12 mRNA] (PMID 19467301)
- the compound inhibits the reaction [Dietary Fats results in increased expression of SLC1A2 mRNA] (PMID 19467301)
- the compound inhibits the reaction [Dietary Fats results in increased expression of SLC22A5 mRNA] (PMID 19467301)
- the compound inhibits the reaction [Dietary Fats results in increased expression of SLC25A13 mRNA] (PMID 19467301)
- the compound inhibits the reaction [Dietary Fats results in increased expression of SLC25A20 mRNA] (PMID 19467301)
- the compound inhibits the reaction [Dietary Fats results in increased expression of SLC25A32 mRNA] (PMID 19467301)
- the compound inhibits the reaction [Dietary Fats results in increased expression of SLC25A47 mRNA] (PMID 19467301)
- the compound inhibits the reaction [Dietary Fats results in increased expression of SLC25A51 mRNA] (PMID 19467301)
- the compound inhibits the reaction [Dietary Fats results in increased expression of SLC27A2 mRNA] (PMID 19467301)
- the compound inhibits the reaction [Dietary Fats results in increased expression of SLC27A5 mRNA] (PMID 19467301)
- the compound inhibits the reaction [Dietary Fats results in increased expression of SLC2A9 mRNA] (PMID 19467301)
- the compound inhibits the reaction [Dietary Fats results in increased expression of SLC31A1 mRNA] (PMID 19467301)
- the compound inhibits the reaction [Dietary Fats results in increased expression of SLC38A2 mRNA] (PMID 19467301)
- the compound inhibits the reaction [Dietary Fats results in increased expression of SLC38A3 mRNA] (PMID 19467301)
- the compound inhibits the reaction [Dietary Fats results in increased expression of SLC38A4 mRNA] (PMID 19467301)
- the compound inhibits the reaction [Dietary Fats results in increased expression of SLC39A14 mRNA] (PMID 19467301)
- the compound inhibits the reaction [Dietary Fats results in increased expression of SLC39A3 mRNA] (PMID 19467301)
- the compound inhibits the reaction [Dietary Fats results in increased expression of SLC5A6 mRNA] (PMID 19467301)
- the compound inhibits the reaction [Dietary Fats results in increased expression of SLC6A9 mRNA] (PMID 19467301)
- the compound inhibits the reaction [Dietary Fats results in increased expression of SLC7A2 mRNA] (PMID 19467301)
- the compound inhibits the reaction [Dietary Fats results in increased expression of SLCO1B2 mRNA] (PMID 19467301)
- the compound inhibits the reaction [Dietary Fats results in increased expression of SMAD9 mRNA] (PMID 19467301)
- the compound inhibits the reaction [Dietary Fats results in increased expression of SMARCA2 mRNA] (PMID 19467301)
- the compound inhibits the reaction [Dietary Fats results in increased expression of SMPD2 mRNA] (PMID 19467301)
- the compound inhibits the reaction [Dietary Fats results in increased expression of SORD mRNA] (PMID 19467301)
- the compound inhibits the reaction [Dietary Fats results in increased expression of SPRY4 mRNA] (PMID 19467301)
- the compound inhibits the reaction [Dietary Fats results in increased expression of ST3GAL5 mRNA] (PMID 19467301)
- the compound inhibits the reaction [Dietary Fats results in increased expression of STARD5 mRNA] (PMID 19467301)
- the compound inhibits the reaction [Dietary Fats results in increased expression of STIM2 mRNA] (PMID 19467301)
- the compound inhibits the reaction [Dietary Fats results in increased expression of SUCLG1 mRNA] (PMID 19467301)
- the compound inhibits the reaction [Dietary Fats results in increased expression of SULF2 mRNA] (PMID 19467301)
- the compound inhibits the reaction [Dietary Fats results in increased expression of SURF1 mRNA] (PMID 19467301)
- the compound inhibits the reaction [Dietary Fats results in increased expression of SYCP3 mRNA] (PMID 19467301)
- the compound inhibits the reaction [Dietary Fats results in increased expression of SYDE2 mRNA] (PMID 19467301)
- the compound inhibits the reaction [Dietary Fats results in increased expression of SYNGR2 mRNA] (PMID 19467301)
- the compound inhibits the reaction [Dietary Fats results in increased expression of TAMALIN mRNA] (PMID 19467301)
- the compound inhibits the reaction [Dietary Fats results in increased expression of TEF mRNA] (PMID 19467301)
- the compound inhibits the reaction [Dietary Fats results in increased expression of TEX261 mRNA] (PMID 19467301)
- the compound inhibits the reaction [Dietary Fats results in increased expression of THEMIS mRNA] (PMID 19467301)
- the compound inhibits the reaction [Dietary Fats results in increased expression of TK1 mRNA] (PMID 19467301)
- the compound inhibits the reaction [Dietary Fats results in increased expression of TM9SF2 mRNA] (PMID 19467301)
- the compound inhibits the reaction [Dietary Fats results in increased expression of TMC7 mRNA] (PMID 19467301)
- the compound inhibits the reaction [Dietary Fats results in increased expression of TMED7 mRNA] (PMID 19467301)
- the compound inhibits the reaction [Dietary Fats results in increased expression of TMEM106B mRNA] (PMID 19467301)
- the compound inhibits the reaction [Dietary Fats results in increased expression of TMEM134 mRNA] (PMID 19467301)
- the compound inhibits the reaction [Dietary Fats results in increased expression of TMEM183A mRNA] (PMID 19467301)
- the compound inhibits the reaction [Dietary Fats results in increased expression of TMEM63B mRNA] (PMID 19467301)
- the compound inhibits the reaction [Dietary Fats results in increased expression of TMPRSS6 mRNA] (PMID 19467301)
- the compound inhibits the reaction [Dietary Fats results in increased expression of TMTC2 mRNA] (PMID 19467301)
- alpha-naphthoflavone inhibits the reaction [the compound results in increased expression of TNF mRNA] (PMID 23099484)
- the compound inhibits the reaction [Dietary Fats results in increased expression of TNKS1BP1 mRNA] (PMID 19467301)
- the compound inhibits the reaction [Dietary Fats results in increased expression of TOR1A mRNA] (PMID 19467301)
- the compound inhibits the reaction [Dietary Fats results in increased expression of TOR1B mRNA] (PMID 19467301)
- the compound inhibits the reaction [Dietary Fats results in increased expression of TOX4 mRNA] (PMID 19467301)
- the compound inhibits the reaction [Dietary Fats results in increased expression of TRAK1 mRNA] (PMID 19467301)
- the compound inhibits the reaction [Dietary Fats results in increased expression of TRIM24 mRNA] (PMID 19467301)
- the compound inhibits the reaction [Dietary Fats results in increased expression of TRP53I13 mRNA] (PMID 19467301)
- the compound inhibits the reaction [Dietary Fats results in increased expression of TRPM7 mRNA] (PMID 19467301)
- the compound inhibits the reaction [Dietary Fats results in increased expression of TSKU mRNA] (PMID 19467301)
- the compound inhibits the reaction [Dietary Fats results in increased expression of TSPAN4 mRNA] (PMID 19467301)
- the compound inhibits the reaction [Dietary Fats results in increased expression of TTC39B mRNA] (PMID 19467301)
- the compound inhibits the reaction [Dietary Fats results in increased expression of TTC7 mRNA] (PMID 19467301)
- the compound inhibits the reaction [Dietary Fats results in increased expression of TXNIP mRNA] (PMID 19467301)
- the compound inhibits the reaction [Dietary Fats results in increased expression of UBAC1 mRNA] (PMID 19467301)
- the compound inhibits the reaction [Dietary Fats results in increased expression of UBE2J2 mRNA] (PMID 19467301)
- the compound inhibits the reaction [Dietary Fats results in increased expression of UBE2R2 mRNA] (PMID 19467301)
- the compound inhibits the reaction [Dietary Fats results in increased expression of UBTF mRNA] (PMID 19467301)
- the compound inhibits the reaction [Dietary Fats results in increased expression of UGT2A3 mRNA] (PMID 19467301)
- the compound inhibits the reaction [Dietary Fats results in increased expression of UGT3A1 mRNA] (PMID 19467301)
- the compound inhibits the reaction [Dietary Fats results in increased expression of UMOD mRNA] (PMID 19467301)
- the compound inhibits the reaction [Dietary Fats results in increased expression of UNG mRNA] (PMID 19467301)
- the compound inhibits the reaction [Dietary Fats results in increased expression of UQCC1 mRNA] (PMID 19467301)
- the compound inhibits the reaction [Dietary Fats results in increased expression of URI1 mRNA] (PMID 19467301)
- the compound inhibits the reaction [Dietary Fats results in increased expression of USF2 mRNA] (PMID 19467301)
- the compound inhibits the reaction [Dietary Fats results in increased expression of USP2 mRNA] (PMID 19467301)
- the compound inhibits the reaction [Dietary Fats results in increased expression of USP4 mRNA] (PMID 19467301)
- the compound inhibits the reaction [Dietary Fats results in increased expression of VNN1 mRNA] (PMID 19467301)
- the compound inhibits the reaction [Dietary Fats results in increased expression of VPS13D mRNA] (PMID 19467301)
- the compound inhibits the reaction [Dietary Fats results in increased expression of WEE1 mRNA] (PMID 19467301)
- the compound inhibits the reaction [Dietary Fats results in increased expression of WWP1 mRNA] (PMID 19467301)
- the compound inhibits the reaction [Dietary Fats results in increased expression of YME1L1 mRNA] (PMID 19467301)
- the compound inhibits the reaction [Dietary Fats results in increased expression of ZAP70 mRNA] (PMID 19467301)
- the compound inhibits the reaction [Dietary Fats results in increased expression of ZBTB44 mRNA] (PMID 19467301)
- the compound inhibits the reaction [Dietary Fats results in increased expression of ZFAND2B mRNA] (PMID 19467301)
- the compound inhibits the reaction [Dietary Fats results in increased expression of ZFP622 mRNA] (PMID 19467301)
- the compound inhibits the reaction [Dietary Fats results in increased expression of ZYG11B mRNA] (PMID 19467301)

Effects on cell and tissue processes:
- the compound results in increased adipose tissue development, in Subcutaneous Fat (PMID 25734695)
- AHR protein inhibits the reaction [the compound results in increased adipose tissue development], in Subcutaneous Fat (PMID 25734695)
- the compound results in increased bile acid biosynthetic process, in Serum (PMID 30935970)
- the compound results in increased cholesterol biosynthetic process, in Liver (PMID 30935970)
- the compound affects glucose homeostasis, in Adipose Tissue (PMID 24231106)
- the compound results in decreased glucose homeostasis, in Serum (PMID 31306034)
- Resveratrol inhibits the reaction [the compound affects glucose homeostasis], in Adipose Tissue (PMID 24231106)
- the compound affects host-mediated regulation of intestinal microbiota composition, in Gastrointestinal Tract (PMID 30935970)
- the compound results in increased lipid biosynthetic process, in Liver (PMID 30935970)
- the compound affects negative regulation of insulin receptor signaling pathway, in Adipose Tissue (PMID 24231106)
- Resveratrol inhibits the reaction [the compound affects negative regulation of insulin receptor signaling pathway], in Adipose Tissue (PMID 24231106)
- the compound inhibits the reaction [INS protein affects positive regulation of glucose import], in 3T3-L1 Cells (PMID 24231106)
- Resveratrol inhibits the reaction [the compound inhibits the reaction [INS protein affects positive regulation of glucose import]], in 3T3-L1 Cells (PMID 24231106)
- the compound affects positive regulation of response to oxidative stress, in 3T3-L1 Cells (PMID 24231106)
- Resveratrol inhibits the reaction [the compound affects positive regulation of response to oxidative stress], in 3T3-L1 Cells (PMID 24231106)
- the compound results in increased triglyceride biosynthetic process, in Serum (PMID 30935970)
- the compound results in increased triglyceride biosynthetic process, in Liver (PMID 30935970)

Compound: 3,4,3',4'-tetrachlorobiphenyl (MeSH C028451)
